Candidate Homo sapiens genes, from OCR of the figure and alias matching: GLI1, NRP2, BMI1
Candidate Mus musculus genes, from OCR of the figure and alias matching: ras, Gli1, Nrp2, Bmi1

Caption: Schematic representation of the novel NRP2-α6β1-FAK-RAS-GLI1 axis involved in the regulation of tumour initiating cells in breast cancer. The pathway is activated by NRP2 and α6β1 integrin, which in turn induces FAK/Ras pathway leading to the activation of GLI1 and the consequent increase in NRP2 and BMI-1 expression.
Paper: GLI1 finds a new role in cancer stem cell biology. Martin E Fernandez-Zapico. EMBO Mol Med. 2013 Apr;5(4):483-485. PMC3628101, F1
Pathway figure: The novel NRP2A6B1-FAK-RAS-GLI1 axis involved in the regulation of tumour initiating cells in breast cancer
